TLR4 signaling pathways activated in microglia during neuroinflammation
Microglia: Agents of the CNS Pro-Inflammatory Response. José A. Rodríguez-Gómez, et al. Cells. 2020 Jul;9(7):1717. PMC7407646, F1

TLR4 signaling pathways activated in microglia during neuroinflammation. (A) LPS binding to TLR4 triggers sequential activation of caspase-8 and caspase-3 with nuclear translocation of NF-κB and expression of genes involved in inflammatory response. The molecular mechanism triggering activation of caspase-8 is unknown at the moment. LPS can also activate the expression of inflammatory genes by means of (B) the MyD88-dependent pathway or (C) the TIR-domain containing adapter-inducing interferon-γ (TRIF)-dependent pathway with receptor-interacting protein kinase 1 (RIPK1) ubiquitination. (D) Although not clearly defined in microglia, under deubiquitinating conditions, RIPK1 can form a ripoptosome-like complex that ultimately leads to necrosome formation and necroptotic cell death with release of DAMPs. (E) TLR4-mediated increase in gene expression of NOD-, LRR- and pyrin domain-containing protein (NLRP3), pro-IL-1β, and pro-IL-18 is the priming stage of inflammasome formation. In the activation stage, the assembly of inflammasome complex activates caspase-1, which allows the maturation of IL-1β and IL-18 and their release through pyroptosis. (F) A noncanonical inflammasome has been also described in microglia that gives rise to caspase-8 activation and IL-1β maturation and release.

Text mining of the figure suggests these Homo sapiens genes: IL1B, HMGB1, TLR4, MLKL, RIPK1, CASP8, MYD88, CASP3, TRAF6, NLRP3, CASP1, RIPK3, FADD
